Candidate Homo sapiens genes, from OCR of the figure and alias matching: NUP85, NUP133, NIN

Caption: A current model of early symbiotic signaling pathways. (A) The gene cascades in early symbiotic signaling (modified from ). In response to Nod factors, the signal generated by NFR1/NFR5 splits into two pathways; one flows into the common symbiosis pathway (CSP, blue line) and the other (pink line) is prerequisite for successful infection of rhizobia. The genes of CSP components are indicated by green letters. (B) The proposed roles of Ca2+signaling and CCaMK activation in infection thread formation and growth. The exact localization and composition of the NF receptor complex(es) have not yet been determined.
Paper: How Many Peas in a Pod? Legume Genes Responsible for Mutualistic Symbioses Underground. Hiroshi Kouchi, et al. Plant Cell Physiol. 2010 Sep;51(9):1381-1397. PMC2938637, F2
Pathway figure: Current model of early symbiotic signaling pathways
